Pathway: S-adenosyl-L-methionine biosynthesis
Organism: Leishmania infantum

Class: Amino-acid biosynthesis

Sub-pathway: S-adenosyl-L-methionine from L-methionine
Step 1 of 1: S-adenosylmethionine synthase, gene METK, UniProt O43938, EC 2.5.1.6
  L-methionine + ATP + H2O = S-adenosyl-L-methionine + phosphate + diphosphate [RHEA:21080] PMID:11698393
  Cofactors: Mg(2+), K(+)
  Function: Catalyzes the formation of S-adenosylmethionine from methionine and ATP. The reaction comprises two steps that are both catalyzed by the same enzyme: formation of S-adenosylmethionine (AdoMet) and triphosphate, and subsequent hydrolysis of the triphosphate.
  Evidence for the pathway: experimental (PMID:11698393)
